Candidate Homo sapiens genes, from OCR of the figure and alias matching: TLR2, CGAS, MYD88, TLR7, TRAF6, TRAF3, IRF2, IRF7, IRF3

Caption: Multiple intracellular pathways triggered by Cytomegalovirus (CMV) and Epstein–Barr virus (EBV) infection converge on expression of proinflammatory cytokines and type I Interferon (IFN) response genes. (1) CMV glycoproteins B and H (gB/gH) engage surface TLR-2 and trigger an inflammatory pathway leading to AP-1 activation; (2) cytosolic CMV-DNA interacts with cyclic GMP-AMP synthase (cGAS) and initiates a cascade that targets NFkB and IRF3; (3) CMV nuclear material trafficked to the endosome triggers TLR-7 signaling, leading to IRF-3, -5 and -7 activation; (4) in EBV latency phase, LMP1 induces expression of IR-5, -7 and NFkB; (5) cytosolic EBER-1 is recognised by RIG-1 and MDA-5 and associates with IPS-1 via CARD-like domains, leading to NFkB and IRF3 activation; (6) EBV induces IRF2 and activates ISRE, which codes for EBNA proteins. Legend: MyD88: Myeloid differentiation primary response 88, IKK complex: IkB kinase complex, TRAF: TNF receptor associated factor, AP-1: activator protein-1, EBER-1: EBV-encoded RNA-1; ER: endoplasmic reticulum, cGAS: cyclic GMP-AMP synthase, cGAMP: cyclic guanosine monophosphate-adenosine monophosphate, STING: cyclic GMP-AMP receptor stimulator of interferon genes, TBK: TANK-binding kinase, IRF: interferon regulator factor, LMP1: Epstein–Barr virus latent membrane protein 1, RIG-1: retinoic acid-inducible gene 1, CARD: caspase activation and recruitment domain, MDA5: melanoma differentiation-associated protein-5, IPS-1: interferon-beta promoter stimulator 1, ISRE: IFN-stimulated response element.
Paper: Viral Infections and Systemic Lupus Erythematosus: New Players in an Old Story. Marco Quaglia, et al. Viruses. 2021 Feb;13(2):277. PMC7916951, F1
Pathway figure: Multiple intracellular pathways triggered by Cytomegalovirus (CMV) and Epstein–Barr virus (EBV) infection converge on expression of proinflammatory cytokines and type I Interferon (IFN) response genes
